daw
Organism: Drosophila melanogaster
Protein name: Protein dawdle

Receptors in cell-cell communication lists:
babo (Receptor protein serine/threonine kinase babo): listed by FlyPhoneDB, FlyPhoneDB2; TGF beta signaling pathway; high rank; annotation
put (Receptor protein serine/threonine kinase put): listed by FlyPhoneDB, FlyPhoneDB2; TGF beta signaling pathway; high rank; annotation
tkv: listed by FlyPhoneDB, FlyPhoneDB2; TGF beta signaling pathway; high rank; annotation
wit: listed by FlyPhoneDB, FlyPhoneDB2; TGF beta signaling pathway; high rank; annotation
Ret: listed by FlyPhoneDB2; other; moderate rank; prediction